One subsystem of Torres2019 - Contextualized P. pastoris GSMM under glucose growth and various oxygenation levels (BioModels MODEL1910040001), a genome-scale metabolic model of Komagataella pastoris: 21 reactions and 10 genes.

1. NAD nucleosidase, mitochondrial, EC 3.2.2.5
   H2O + NAD+ => H+ + Nicotinamide + ADP-ribose  (mitochondria)

2. nicotinamidase, reversible, mitochondrial, EC 3.5.1.19
   H2O + Nicotinamide <=> Ammonium + Nicotinate  (mitochondria)
   Genes: COBRAProtein859

3. NAPRTase, mitochondrial, EC 2.4.2.11
   H+ + Nicotinate + 5-Phospho-alpha-D-ribose 1-diphosphate => Diphosphate + Nicotinate D-ribonucleotide  (mitochondria)
   Genes: COBRAProtein853

4. nicotinate-nucleotide adenylyltransferase, mitochondrial, EC 2.7.7.1
   H+ + ATP + Nicotinate D-ribonucleotide => Diphosphate + Deamino-NAD+  (mitochondria)
   Genes: COBRAProtein858

5. NADP phosphatase, EC 3.1.3.-
   H2O + NADP => Phosphate + NAD+  (mitochondria)

6. purine-nucleoside phosphorylase, EC 2.4.2.1
   H+ + Nicotinamide + alpha-D-Ribose 1-phosphate => Phosphate + N-Ribosylnicotinamide  (cytosol)

7. ribosylnicotinamide kinase, EC 2.7.1.22
   ATP + N-Ribosylnicotinamide => H+ + ADP + Nicotinamide D-ribonucleotide  (cytosol)
   Genes: COBRAProtein256

8. nicotinamide-nucleotide adenylyltransferase, EC 2.7.7.1
   H+ + ATP + Nicotinamide D-ribonucleotide => Diphosphate + NAD+  (cytosol)
   Genes: COBRAProtein858

9. nicotinate-nucleotide diphosphorylase (carboxylating), mitochondrial, EC 2.4.2.19
   2 H+ + 5-Phospho-alpha-D-ribose 1-diphosphate + Quinolinate => Diphosphate + CO2 + Nicotinate D-ribonucleotide  (mitochondria)
   Genes: COBRAProtein235

10. Nicotinamide N-methyltransferase, EC 2.1.1.1
   Nicotinamide + S-Adenosyl-L-methionine => S-Adenosyl-L-homocysteine + 1-Methylnicotinamide  (cytosol)
   Genes: COBRAProtein236

11. purine-nucleoside phosphorylase (Adenosine), mitochondrial, EC 2.4.2.1
   Phosphate + Adenosine <=> Adenine + alpha-D-Ribose 1-phosphate  (mitochondria)
   Genes: COBRAProtein251

12. purine-nucleoside phosphorylase (Guanosine), mitochondrial, EC 2.4.2.1
   Phosphate + Guanosine <=> alpha-D-Ribose 1-phosphate + Guanine  (mitochondria)
   Genes: COBRAProtein251

13. NAD synthase (nh3), nuclear, EC 6.3.1.5, 6.3.5.1
   ATP + Ammonium + Deamino-NAD+ => H+ + Diphosphate + AMP + NAD+  (nucleus)
   Genes: COBRAProtein276

14. NAD kinase, EC 2.7.1.23
   ATP + NAD+ => H+ + ADP + NADP  (cytosol)
   Genes: COBRAProtein433 or COBRAProtein501

15. NAD kinase, mitochondrial, EC 2.7.1.23
   ATP + NAD+ => H+ + ADP + NADP  (mitochondria)
   Genes: COBRAProtein501 or COBRAProtein433

16. nicotinamide-nucleotide adenylyltransferase, mitochondrial, EC 2.7.7.1
   H+ + ATP + Nicotinamide D-ribonucleotide => Diphosphate + NAD+  (mitochondria)
   Genes: COBRAProtein858

17. nicotinamidase, reversible, EC 3.5.1.19
   H2O + Nicotinamide => Ammonium + Nicotinate  (cytosol)
   Genes: COBRAProtein859

18. NAPRTase, EC 2.4.2.11
   H+ + 5-Phospho-alpha-D-ribose 1-diphosphate + Nicotinate => Diphosphate + Nicotinate D-ribonucleotide  (cytosol)
   Genes: COBRAProtein853

19. nicotinate-nucleotide adenylyltransferase, EC 2.7.7.1
   H+ + ATP + Nicotinate D-ribonucleotide => Diphosphate + Deamino-NAD+  (cytosol)
   Genes: COBRAProtein858

20. NAD synthase (nh3), EC 6.3.5.1
   Ammonium + ATP + Deamino-NAD+ => Diphosphate + H+ + NAD+ + AMP  (cytosol)
   Genes: COBRAProtein276

21. nicotinate-nucleotide diphosphorylase (carboxylating), EC 2.4.2.19
   2 H+ + 5-Phospho-alpha-D-ribose 1-diphosphate + Quinolinate => Diphosphate + CO2 + Nicotinate D-ribonucleotide  (cytosol)
   Genes: COBRAProtein235

Subsystem: NAD Biosynthesis